A KEGG ortholog group

[Reactions catalysed]
* (S)-N-Methylcoclaurine + [Reduced NADPH---hemoprotein reductase] + Oxygen <=> 3'-Hydroxy-N-methyl-(S)-coclaurine + [Oxidized NADPH---hemoprotein reductase] + H2O (R05732)

[Pathways]
* Isoquinoline alkaloid biosynthesis (map00950)
* Metabolic pathways (map01100)
* Biosynthesis of secondary metabolites (map01110)

[Modules]
* Reticuline biosynthesis, dopamine + 4HPAA => (S)-reticuline (M00943)

[Functional classification]
* KEGG Orthology (KO) > Brite Hierarchies > Protein families: metabolism > Cytochrome P450
* Enzymes > 1. Oxidoreductases > 1.14  Acting on paired donors, with incorporation or reduction of molecular oxygen > 1.14.14  With reduced flavin or flavoprotein as one donor, and incorporation of one atom of oxygen into the other donor > 1.14.14.102  this ortholog
* Cytochrome P450 > Cytochrome P450, plant type > CYP80 family

Name of this ortholog: N-methylcoclaurine 3'-monooxygenase
KEGG ortholog K13385
Symbol: CYP80B1
EC: 1.14.14.102

[Cross-references]
* GO: 0050593

[References]
* Pauli HH and Kutchan TM. Molecular cloning and functional heterologous expression of two alleles encoding (S)-N-methylcoclaurine 3'-hydroxylase (CYP80B1), a new methyl jasmonate-inducible cytochrome P-450-dependent mono-oxygenase of benzylisoquinoline alkaloid biosynthesis. Plant J 13:793-801 (1998) PMID:9681018
